RHEA:33543: ergosteryl hexadecanoate + H2O = ergosterol + hexadecanoate + H(+)

Participants:
- ergosteryl hexadecanoate [ergosteryl palmitate]: CHEBI:64976; formula C44H74O2, charge 0; SMILES CCCCCCCCCCCCCCCC(=O)O[C@H]1CC[C@@]2(C)C(=CC=C3[C@@H]4CC[C@H]([C@H](C)/C=C/[C@H](C)C(C)C)[C@@]4(C)CC[C@@H]32)C1
- H2O [water]: CHEBI:15377; formula H2O, charge 0; SMILES O
- ergosterol: CHEBI:16933; formula C28H44O, charge 0; SMILES CC(C)[C@@H](C)/C=C/[C@@H](C)[C@H]1CC[C@H]2C3=CC=C4C[C@@H](O)CC[C@]4(C)[C@H]3CC[C@]12C
- hexadecanoate: CHEBI:7896; formula C16H31O2, charge -1; SMILES CCCCCCCCCCCCCCCC(=O)[O-]
- H(+) [hydron]: CHEBI:15378; formula H, charge 1; SMILES [H+]
Reaction SMILES (left to right): [H][C@@]12CC[C@]([H])([C@H](C)/C=C/[C@H](C)C(C)C)[C@@]1(C)CC[C@@]1([H])/C2=C\C=C2\C[C@@H](OC(=O)CCCCCCCCCCCCCCC)CC[C@@]21C.[H]O[H]>>[H][C@@]12CC[C@]([H])([C@H](C)/C=C/[C@H](C)C(C)C)[C@@]1(C)CC[C@@]1([H])/C2=C\C=C2\C[C@@H](O)CC[C@@]21C.CCCCCCCCCCCCCCCC(=O)[O-].[H+]
Status: approved, chemically balanced.
Gene Ontology function: GO:0004771 sterol ester esterase activity
Specific form of: a sterol ester + H2O = a sterol + a fatty acid + H(+) (RHEA:10100)

Literature: PMID:16835446
